Pathway figure: Biosynthesis of desosamine (11) and its incorporation into methymycin (12), neomethymycin (13), pikromycin (14) and narbomycin (15) in Streptomyces venezuelae
Paper: PMC2515277
